Signalling family: OPIOID signalling
Organism: Mus musculus
Source: CellChatDB v2

Ligand -> receptor pairs (+ joins subunits):
- Pdyn -> Oprd1 (secreted signaling; KEGG: mmu04080)
- Pdyn -> Oprk1 (secreted signaling; KEGG: mmu04080)
- Pdyn -> Oprl1 (secreted signaling; KEGG: mmu04080)
- Pdyn -> Oprm1 (secreted signaling; KEGG: mmu04080)
- Penk -> Oprd1 (secreted signaling; KEGG: mmu04080)
- Penk -> Oprk1 (secreted signaling; KEGG: mmu04080)
- Penk -> Oprl1 (secreted signaling; KEGG: mmu04080)
- Penk -> Oprm1 (secreted signaling; KEGG: mmu04080)
- Pomc -> Oprd1 (secreted signaling; KEGG: mmu04080)
- Pomc -> Oprk1 (secreted signaling; KEGG: mmu04080)
- Pomc -> Oprl1 (secreted signaling; KEGG: mmu04080)
- Pomc -> Oprm1 (secreted signaling; KEGG: mmu04080)
- b-Endorphin (made or released through Pomc) -> Oprd1 (non-protein signaling; PMID 29934561, 34724150)
- b-Endorphin (made or released through Pomc) -> Oprm1 (non-protein signaling; PMID 29934561, 34724150)
- b-Endorphin (made or released through Pomc) -> Oprk1 (non-protein signaling; PMID 29934561, 34724150)
- Pnoc -> Oprl1 (non-protein signaling; PMID 29934561, 34724150)

Ligand-side genes: Pdyn (Proenkephalin-B); Penk (Proenkephalin-A); Pnoc (Prepronociceptin); Pomc (Pro-opiomelanocortin)
Receptor genes: Oprd1 (Delta-type opioid receptor); Oprk1 (Kappa-type opioid receptor); Oprl1 (Nociceptin receptor); Oprm1 (Mu-type opioid receptor)